EC 2.7.1.71: shikimate kinase (BRENDA) (part 1 of 4)
Reaction: ATP + shikimate = ADP + 3-phosphoshikimate
Class: Transferases > Transferring phosphorus-containing groups > Phosphotransferases with an alcohol group as acceptor
Synonyms: AroK, AroL, AtSK1, AtSK2, kinase (phosphorylating), shikimate, kinase, shikimate (phosphorylating), MtSK, OsSK1, OsSK2, OsSK3, Rv2539c, shikimate kinase II, SK I, SK II, SK1, SK2, SKI, SKII, type I shikimate kinase, aroK-encoded
BRENDA pathways: chorismate metabolism
KEGG pathways: Biosynthesis of secondary metabolites; Phenylalanine, tyrosine and tryptophan biosynthesis
MetaCyc pathways: chorismate biosynthesis from 3-dehydroquinate

Protein:
- Cyberlindnera fabianii, Cyberlindnera jadinii, Lodderomyces elongisporus, Meyerozyma guilliermondii, Ogataea henricii, Wickerhamomyces anomalus, Mycobacterium tuberculosis, Salmonella enterica subsp. enterica serovar Typhimurium, Vigna mungo, Dickeya chrysanthemi, Sorghum bicolor, Spinacia oleracea, Escherichia coli, Methanocaldococcus jannaschii, Helicobacter pylori, Helicobacter pylori SS1, Mycobacterium tuberculosis H37Rv, Bacillus anthracis, Arabidopsis thaliana, Escherichia coli JW0379-1, Shigella sonnei, Colwellia psychrerythraea [Bode 1981, Oliveira 2001, Morell 1968, Koshiba 1979, Cerasoli 2003, Bowen 1979, Schmidt 1990, Romanowski 2002, Krell 1997, Krell 1998, Daugherty 2001, Cerasoli 2002, Whipp 1995, Krell 2001, Idziak 1997, Pereira 2004a, Dhaliwal 2004, Han 2007, Pereira 2007, Pauli 2008, Fucile 2008, Kumar 2010, Saidemberg 2011, Vianna 2012, Simithy 2015]
- further papers [Rajput 2016, Rosado 2013, Liu 2014, Simithy 2018, Rahul Reddy 2020, Prado 2016c, Gonzalez-Bello 2016, Xu 2018, Ahmad 2018, Nugroho 2016, Pernas 2019]
- enzyme aggregate contains 5 activities: EC 1.1.1.25, EC 2.7.1.71, EC 4.2.1.10, EC 4.2.3.4 and 2.5.1.19; Saccharomyces cerevisiae [Bode 1981]
- enzyme aggregate contains 5 activities: EC 1.1.1.25, EC 2.7.1.71, EC 4.2.1.10, EC 4.2.3.4 and 2.5.1.19; ARO 1; Saccharomyces cerevisiae [Duncan 1987]
- enzyme aggregate contains 5 activities: EC 1.1.1.25, EC 2.7.1.71, EC 4.2.1.10, EC 4.2.3.4 and EC 2.5.1.19; Neurospora crassa, Rhodotorula mucilaginosa, Rhodotorula sphaerocarpa, Rhodotorula toruloides, Saccharomycopsis lipolytica, Schizosaccharomyces pombe [Bode 1981, Lumsden 1977, Bode 1983, Kempner 1982]
- gene aroK; Escherichia coli, Escherichia coli DHPYA-T7, Mycobacterium tuberculosis [Chen 2012, Kenyon 2012]
- serotype 5b; Shigella flexneri, Shigella flexneri 8401 [Arora 2010]
- shikimate kinase II; Escherichia coli [DeFeyter 1986]
- shikimic acid kinase I; Escherichia coli [Lobner-Olesen 1992]
- two isoenzymes: SK1 and SK2; Escherichia coli [de Feyter 1987]
- A0A0F6PN71; Senna obtusifolia [Liu 2015]
- A0A0M3KL09; Acinetobacter baumannii, Acinetobacter baumannii 307-0294 [Sutton 2015]
- aroK (P0A6D7); Escherichia coli [Nugroho 2016]
- aroK (P56073); Helicobacter pylori [Cheng 2005, Cheng 2012, Prado 2016a, Prado 2016b, Hsu 2013, Yao 2017]
- aroK (P9WPY3); Mycobacterium tuberculosis, Mycobacterium tuberculosis H37Rv [Gu 2002, Pereira 2004b, Dias 2007, Gan 2006, Segura-Cabrera 2008, Prado 2016a, Blanco 2013, Prado 2016b, Pernas 2019]
- aroK (Q6GGG1); Staphylococcus aureus, Staphylococcus aureus ATCC BAA1720, Staphylococcus aureus MRSA252 [Favela-Candia 2019]
- SK2 (Q5NTH3), SK1 (Q5NTH4), SK3 (Q7X7H9); Oryza sativa [Kasai 2005]
- SK2 (Q8GY88) (two isozymes, AtSK1 and AtSK2, AatSK1 is heat-inducible); Arabidopsis thaliana [Fucile 2011]

Reaction and mechanism:
- ATP + shikimate = ADP + 3-phosphoshikimate (phosphoryl transfer mechanism of shikimate kinase, overview); Mycobacterium tuberculosis [Kenyon 2012]
- ATP + shikimate = ADP + 3-phosphoshikimate (the enzyme binds substrates randomly and in a synergistic fashion); Dickeya chrysanthemi [Krell 2001]

Natural substrates and products:
- differential expression of the three rice SK genes OsSK1, OsSK2, and OsSK3, and the accompanying changes in the production of shikimate 3-phosphate may contribute to the defense response and to panicle development in rice; Oryza sativa [Kasai 2005]
- differential expression of the three rice SK genes OsSK1,OsSK2, and OsSK3, and the accompanying changes in the production of shikimate 3-phosphate may contribute to the defense response and to panicle development in rice; Oryza sativa [Kasai 2005]
- ATP + shikimate -> ADP + 3-phosphoshikimate; Escherichia coli, Escherichia coli DHPYA-T7, Mycobacterium tuberculosis, Shigella flexneri, Shigella flexneri 8401, Helicobacter pylori, Arabidopsis thaliana, Acinetobacter baumannii, Acinetobacter baumannii 307-0294, Senna obtusifolia, Mycobacterium tuberculosis H37Rv, Escherichia coli JW0379-1, Shigella sonnei, Staphylococcus aureus, Staphylococcus aureus MRSA252, Staphylococcus aureus ATCC BAA1720 [Chen 2012, Kenyon 2012, Kumar 2010, Saidemberg 2011, Arora 2010, Vianna 2012, Cheng 2012, Fucile 2011, Sutton 2015, Liu 2015, Simithy 2015, Rajput 2016, Prado 2016a, Blanco 2013, Prado 2016b, Hsu 2013, Liu 2014, Simithy 2018, Rahul Reddy 2020, Prado 2016c, Yao 2017, Gonzalez-Bello 2016, Ahmad 2018, Favela-Candia 2019, Pernas 2019]
- ATP + shikimate -> ADP + shikimate 3-phosphate (SK2 is the isoenzyme that normally functions in aromatic biosynthesis in the cell, SK1 functions only when high intracellular levels of shikimate occurs); Escherichia coli [de Feyter 1987]
- ATP + shikimate -> ADP + shikimate 3-phosphate (energy charge plays a role in regulating shikimate kinase, thereby controlling the shikimate pathway); Spinacia oleracea [Schmidt 1990]
- ATP + shikimate -> ADP + shikimate 3-phosphate (fifth step in the shikimate pathway); Helicobacter pylori [Cheng 2005]
- ATP + shikimate -> ADP + shikimate 3-phosphate (the enzyme catalyzes the committed step in the seven-step biosynthesis of chorismate); Methanocaldococcus jannaschii [Daugherty 2001]
- ATP + shikimate <=> ADP + 3-phosphoshikimate; Mycobacterium tuberculosis, Colwellia psychrerythraea, Escherichia coli [Rosado 2013, Nugroho 2016]

Substrates and products:
- AtSK2 shikimate binding residues include Gly177, Gly178, Gly179, and Asp130 of the Walker B motif and Phe146, Phe154, Glu158, Arg155, and Arg243; Arabidopsis thaliana [Fucile 2011]
- no activity with XTP, ITP, GTP, TTP, CTP and UTP; Spinacia oleracea [Schmidt 1990]
- 2'-deoxyATP + shikimate -> 2'-deoxyADP + shikimate 3-phosphate; Spinacia oleracea [Schmidt 1990]
- ATP + shikimate -> ADP + 3-phosphoshikimate (specific phosphorylation of the 3-hydroxy group of shikimate); Mycobacterium tuberculosis [Vianna 2012]
- ATP + shikimate -> ADP + shikimate 3-phosphate; Cyberlindnera jadinii, Saccharomyces cerevisiae, Neurospora crassa, Meyerozyma guilliermondii, Rhodotorula toruloides, Rhodotorula mucilaginosa, Ogataea henricii, Cyberlindnera fabianii, Wickerhamomyces anomalus, Lodderomyces elongisporus, Saccharomycopsis lipolytica, Rhodotorula sphaerocarpa, Mycobacterium tuberculosis, Salmonella enterica subsp. enterica serovar Typhimurium, Vigna mungo, Escherichia coli, Schizosaccharomyces pombe, Dickeya chrysanthemi, Sorghum bicolor, Spinacia oleracea, Mycobacterium tuberculosis H37Rv, Methanocaldococcus jannaschii, Helicobacter pylori, Helicobacter pylori SS1, Arabidopsis thaliana [Bode 1981, Lumsden 1977, Oliveira 2001, Morell 1968, Koshiba 1979, de Feyter 1987, Bode 1983, Cerasoli 2003, Kempner 1982, Bowen 1979, DeFeyter 1986, Schmidt 1990, Duncan 1987, Lobner-Olesen 1992, Romanowski 2002, Gu 2002, Krell 1997, Krell 1998, Daugherty 2001, Cerasoli 2002, Whipp 1995, Krell 2001, Idziak 1997, Cheng 2005, Dias 2007]
- ATP + shikimate -> ADP + shikimate 3-phosphate; further papers [Gan 2006, Han 2007, Pereira 2007, Fucile 2008]
- ATP + shikimate -> ADP + shikimate 3-phosphate (the substrate binds in a pocket lined with hydrophobic residues and interacts with several highly conserved charged residues including Asp34, Arg58,Glu61 and Arg136 which project into the cavity); Mycobacterium tuberculosis [Dhaliwal 2004]

Cofactors:
- ATP; Helicobacter pylori, Mycobacterium tuberculosis, Escherichia coli, Dickeya chrysanthemi, Arabidopsis thaliana, Shigella flexneri [Cheng 2005, Dias 2007, Gan 2006, Han 2007, Pereira 2007, Fucile 2008, Chen 2012, Kumar 2010, Saidemberg 2011, Arora 2010, Vianna 2012, Cheng 2012, Fucile 2011]
- ATP (the adenyl moiety of ATP plays a direct role in the regulation of ATP binding and/or phosphoryl transfer, role of the C8 proton of ATP and conserved Thr residues interacting with the C8-H in the catalysis of shikimate kinase, mechanism, overview); Mycobacterium tuberculosis [Kenyon 2012]

Metals and ions:
- Ca2+ (divalent cation required, Mg2+ and Mn2+ are most effective, Ca2+ activates to a lesser extent); Sorghum bicolor [Bowen 1979]
- Ca2+ (divalent cations required, Mg2+ is most effective, but significant activity is obtained with Fe2+, Ca2+, Mn2+ or Co2+, isoenzyme SK2); Escherichia coli [de Feyter 1987, DeFeyter 1986]
- Ca2+ (requirement for Mg2+ can partially be replaced by Mn2+, Ca2+, Co2+ and Cd2+); Vigna mungo [Koshiba 1979]
- Cd2+ (requirement for Mg2+ can partially be replaced by Mn2+, Ca2+, Co2+ and Cd2+); Vigna mungo [Koshiba 1979]
- Cl- (increases the stability of the structure of the enzyme and influences the affinity of ADP for shikimate kinase); Mycobacterium tuberculosis [Dias 2007]
- Co2+ (divalent cation required, Mg2+ and Mn2+ are most effective, Co2+ activates to a lesser extent); Sorghum bicolor [Bowen 1979]
- Co2+ (divalent cations required, Mg2+ is most effective, but significant activity is obtained with Fe2+, Ca2+, Mn2+ or Co2+, isoenzyme SK2); Escherichia coli [de Feyter 1987, DeFeyter 1986]
- Co2+ (requirement for Mg2+ can partially be replaced by Mn2+, Ca2+, Co2+ and Cd2+); Vigna mungo [Koshiba 1979]
- Fe2+ (divalent cation required, Mg2+ and Mn2+ are most effective, Fe2+ activates to a lesser extent); Sorghum bicolor [Bowen 1979]
- Fe2+ (divalent cations required, Mg2+ is most effective, but significant activity is obtained with Fe2+, Ca2+, Mn2+ or Co2+, isoenzyme SK2); Escherichia coli [de Feyter 1987, DeFeyter 1986]
- Mg2+ (15 mM used in assay conditions); Colwellia psychrerythraea, Escherichia coli [Nugroho 2016]
- Mg2+ (25 mM used in assay conditions); Staphylococcus aureus [Favela-Candia 2019]
- Mg2+ (5 mM used in assay conditions); Mycobacterium tuberculosis, Helicobacter pylori [Simithy 2018, Rahul Reddy 2020, Prado 2016c, Pernas 2019]
- Mg2+ (dependent on); Mycobacterium tuberculosis [Gonzalez-Bello 2016]
- Mg2+ (divalent cation required, Mg2+ and Mn2+ are most effective. Optimal Mg2+ concentration is 10 mM); Sorghum bicolor [Bowen 1979]
- Mg2+ (divalent cation required, Mg2+ is most effective followed by Mn2+. Optimal Mg2+ concentration is 2.4 mM); Spinacia oleracea [Schmidt 1990]
- Mg2+ (divalent cations required, Mg2+ is most effective, but significant activity is obtained with Fe2+, Ca2+, Mn2+ or Co2+, isoenzyme SK2); Escherichia coli [de Feyter 1987, DeFeyter 1986]
- Mg2+ (in the enzyme that contains bound MgADP- the binding of Mg2+ in the active site involves direct interaction with two protein side-chains); Dickeya chrysanthemi [Krell 1998]
- Mg2+ (influences the position of the hydroxyl groups of the shikimate molecule and some of the residues of the active site of the enzyme); Mycobacterium tuberculosis [Dias 2007]
- Mg2+ (required); Escherichia coli, Mycobacterium tuberculosis, Shigella flexneri, Helicobacter pylori, Acinetobacter baumannii, Senna obtusifolia [Chen 2012, Kumar 2010, Saidemberg 2011, Arora 2010, Vianna 2012, Cheng 2012, Sutton 2015, Liu 2015, Rosado 2013]
- Mg2+ (required for activity); Helicobacter pylori [Cheng 2005, Han 2007]
- Mg2+ (required in complex with ATP); Escherichia coli, Mycobacterium tuberculosis, Dickeya chrysanthemi [Pereira 2007]
- Mg2+ (required, Mg2+ coordinating residues are Thr112 and Asp128); Arabidopsis thaliana [Fucile 2011]
- Mg2+ (requirement for Mg2+ can partially be replaced by Mn2+, Ca2+, Co2+ and Cd2+); Vigna mungo [Koshiba 1979]
- Mn2+ (divalent cation required, Mg2+ and Mn2+ are most effective); Sorghum bicolor [Bowen 1979]
- Mn2+ (divalent cation required, Mg2+ is most effective followed by Mn2+); Spinacia oleracea [Schmidt 1990]
- Mn2+ (divalent cations required, Mg2+ is most effective, but significant activity is obtained with Fe2+, Ca2+, Mn2+ or Co2+, isoenzyme SK2); Escherichia coli [de Feyter 1987, DeFeyter 1986]
- Mn2+ (requirement for Mg2+ can partially be replaced by Mn2+, Ca2+, Co2+ and Cd2+); Vigna mungo [Koshiba 1979]
- Ni2+ (divalent cation required, Mg2+ and Mn2+ are most effective, Ca2+ activates to a lesser extent); Sorghum bicolor [Bowen 1979]

Inhibitors (-):
- enzyme structure analysis and modeling for rational drug designing, overview; Shigella flexneri [Arora 2010]
- molecular docking simulations, Re-docking and cross-docking, and virtual screening for potential inhibitors, analysis of interactions between inhibitors and enzyme residues, overview; Mycobacterium tuberculosis [Vianna 2012]
- no inhibition by 1 mM Phe, Tyr, Trp, chorismate or prephenate; Salmonella enterica subsp. enterica serovar Typhimurium [Morell 1968]
- no inhibition by shikimate up to 10 mM; Methanocaldococcus jannaschii [Daugherty 2001]
- screening for the dipeptide inhibitor using in silico structure-based design approach, docking analysis, overview; Mycobacterium tuberculosis [Kumar 2010]
- (+)-4-epi-shikimic acid; Mycobacterium tuberculosis [Blanco 2013]
- (+)-pinitol; Mycobacterium tuberculosis [Blanco 2013]
- (-)-4-epi-shikimic acid; Mycobacterium tuberculosis [Blanco 2013]
- (-)-pinitol; Mycobacterium tuberculosis [Blanco 2013]
- (1R,4R,6S,10S)-6,10-dihydroxy-4-methyl-2-oxabicyclo[4.3.1]dec-7-ene-8-carboxylic acid; Helicobacter pylori, Mycobacterium tuberculosis [Pernas 2019]
- (1R,4S,6S,10S)-6,10-dihydroxy-4-methyl-2-oxabicyclo[4.3.1]dec-7-ene-8-carboxylic acid; Helicobacter pylori, Mycobacterium tuberculosis [Pernas 2019]
- (1R,6S,10S)-4-benzyloxymethyl-6,10-dihydroxy-2-oxabicyclo[4.3.1]deca-4(Z),7-diene-8-carboxylic acid; Helicobacter pylori, Mycobacterium tuberculosis [Pernas 2019]
- (1R,6S,10S)-4-butyl-6,10-dihydroxy-2-oxabicyclo[4.3.1]deca-4(Z),7-diene-8-carboxylic acid; Helicobacter pylori, Mycobacterium tuberculosis [Pernas 2019]
- (1R,6S,10S)-4-cyclopropylmethyl-6,10-dihydroxy-2-oxabicyclo[4.3.1]deca-4(Z),7-diene-8-carboxylic acid; Helicobacter pylori, Mycobacterium tuberculosis [Pernas 2019]
- (1R,6S,10S)-4-ethoxymethyl-6,10-dihydroxy-2-oxabicyclo[4.3.1]deca-4(Z),7-diene-8-carboxylic acid; Helicobacter pylori, Mycobacterium tuberculosis [Pernas 2019]
- (1R,6S,10S)-4-ethyl-6,10-dihydroxy-2-oxabicyclo[4.3.1]deca-4(Z),7-diene-8-carboxylic acid; Helicobacter pylori, Mycobacterium tuberculosis [Pernas 2019]
- (1R,6S,10S)-4-hydroxylmethyl-6,10-dihydroxy-2-oxabicyclo[4.3.1]deca-4(Z),7-diene-8-carboxylic acid; Helicobacter pylori, Mycobacterium tuberculosis [Pernas 2019]
- (1R,6S,10S)-6,10-dihydroxy-2-oxabicyclo[4.3.1]dec-7-ene-8-carboxylic acid; Mycobacterium tuberculosis, Helicobacter pylori [Gonzalez-Bello 2016, Pernas 2019]
- (1R,6S,10S)-6,10-dihydroxy-2-oxabicyclo[4.3.1]deca-4,7-diene-8-carboxylic acid; Mycobacterium tuberculosis, Helicobacter pylori [Gonzalez-Bello 2016, Pernas 2019]
- (1R,6S,10S)-6,10-dihydroxy-4-methyl-2-oxabicyclo[4.3.1]deca-4(Z),7-diene-8-carboxylic acid; Helicobacter pylori, Mycobacterium tuberculosis [Pernas 2019]
- (1R,6S,10S)-6,10-dihydroxy-4-propyl-2-oxabicyclo[4.3.1]deca-4(Z),7-diene-8-carboxylic acid; Helicobacter pylori, Mycobacterium tuberculosis [Pernas 2019]
- (2E)-3-(4-hydroxy-3-methoxyphenyl)-2-[4-(4-methoxyphenyl)-1,3-thiazol-2-yl]prop-2-enenitrile (uncompetitive inhibition towards shikimate and competitive inhibition towards ATP); Mycobacterium tuberculosis [Rajput 2016]
- (2E)-3-phenyl-N-[5-(5,6,7,8-tetrahydronaphthalen-2-yl)-1,3,4-oxadiazol-2-yl]prop-2-enamide; Mycobacterium tuberculosis [Gonzalez-Bello 2016]
- (2E)-N-(3-acetylphenyl)-3-(4-nitrophenyl)prop-2-enamide (non-competitive inhibition towards shikimate and competitive inhibition towards ATP); Mycobacterium tuberculosis [Rajput 2016]
- (2E,5Z)-5-[4-(dimethylamino)benzylidene]-2-(2-oxo-2-phenylethylidene)-1,3-thiazolidin-4-one (uncompetitive inhibition towards shikimate and competitive inhibition towards ATP); Mycobacterium tuberculosis [Rajput 2016]
- (2R)-N-[3-chloro-4-(methylsulfonyl)benzyl]-2-hydroxy-2-(1-methyl-1H-pyrazol-4-yl)ethanamide; Mycobacterium tuberculosis [Rahul Reddy 2020]
- (3aR,6R,7R,7aS)-6,7-dihydroxy-2,2-dimethyl-3a,6,7,7a-tetrahydro-1,3-benzodioxole-4-carboxylic acid (weak competitive reversible inhibitor); Mycobacterium tuberculosis [Gonzalez-Bello 2016]
- (3R,4R,5R)-3,4-dihydroxy-5-(3-methoxybenzyloxy)cyclohex-1-ene-1-carboxylic acid; Helicobacter pylori, Mycobacterium tuberculosis [Prado 2016b]
- (3R,4R,5R)-3,4-dihydroxy-5-(3-methylbenzyloxy)cyclohex-1-ene-1-carboxylic acid; Helicobacter pylori, Mycobacterium tuberculosis [Prado 2016b]
- (3R,4R,5R)-3,4-dihydroxy-5-(4-methylbenzyloxy)cyclohex-1-ene-1-carboxylic acid; Helicobacter pylori, Mycobacterium tuberculosis [Prado 2016b]
- (3R,4R,5R)-3,4-dihydroxy-5-(naphthalen-2-ylmethoxy)cyclohex-1-ene-1-carboxylic acid; Helicobacter pylori, Mycobacterium tuberculosis [Prado 2016c]
- (3R,4R,5R)-3,4-dihydroxy-5-(naphthyl-2-yl)methoxycyclohex-1-ene-1-carboxylic acid; Helicobacter pylori, Mycobacterium tuberculosis [Prado 2016b]
- (3R,4R,5R)-3,4-dihydroxy-5-[(3-nitrobenzyl)oxy]cyclohex-1-ene-1-carboxylic acid (reversible competitive inhibitor); Helicobacter pylori, Mycobacterium tuberculosis [Prado 2016c]
- (3R,4R,5R)-3-amino-4,5-dihydroxycyclohex-1-ene-1-carboxylic acid (reversible competitive inhibitor); Mycobacterium tuberculosis [Gonzalez-Bello 2016]
- (3R,4R,5R)-5-(1-benzothiophen-5-ylmethoxy)-3,4-dihydroxycyclohex-1-ene-1-carboxylic acid (reversible competitive inhibitor); Helicobacter pylori, Mycobacterium tuberculosis [Prado 2016c]
- (3R,4R,5R)-5-(3-fluorobenzyloxy)-3,4-dihydroxycyclohex-1-ene-1-carboxylic acid; Helicobacter pylori, Mycobacterium tuberculosis [Prado 2016b]
- (3R,4R,5R)-5-(benzo[b]thiophen-5-yl)methoxy-3,4-dihydroxycyclohex-1-ene-1-carboxylic acid; Helicobacter pylori, Mycobacterium tuberculosis [Prado 2016b]
- (3R,4R,5R)-5-benzyloxy-3,4-dihydroxycyclohex-1-ene-1-carboxylic acid; Helicobacter pylori, Mycobacterium tuberculosis [Prado 2016b]
- (3R,4R,5R,6R)-3,4,5,6-tetrahydroxycyclohex-1-ene-1-carboxylic acid (weak competitive reversible inhibitor); Mycobacterium tuberculosis [Gonzalez-Bello 2016]
- (3R,4S)-5-(1-benzothiophen-5-yl)-3,4-dihydroxycyclohex-1-ene-1-carboxylic acid; Mycobacterium tuberculosis [Rahul Reddy 2020]
- (3R,4S,5R)-5-(4-benzyl-1H-1,2,3-triazol-1-yl)-3,4-dihydroxycyclohex-1-ene-1-carboxylic acid; Helicobacter pylori, Mycobacterium tuberculosis [Prado 2016b]
- (3R,4S,5R)-5-(4-phenoxymethyl-1H-1,2,3-triazol-1-yl)-3,4-dihydroxycyclohex-1-ene-1-carboxylic acid; Helicobacter pylori, Mycobacterium tuberculosis [Prado 2016b]
- (3R,4S,5R)-5-bis(3-bromo-1H-indol-5-yl)methylamino-3,4-dihydroxycyclohex-1-eno-1-carboxylic acid; Helicobacter pylori, Mycobacterium tuberculosis [Prado 2016c]
- (3S)-3-aminoshikimic acid (competitive reversible inhibitor); Helicobacter pylori, Mycobacterium tuberculosis [Prado 2016b]
- (3S,4R,5R)-3-amino-4,5-dihydroxycyclohex-1-ene-1-carboxylic acid (reversible competitive inhibitor); Mycobacterium tuberculosis [Gonzalez-Bello 2016]
- (3S,4S,5R)-3,4,5-trihydroxycyclohex-1-ene-1-carboxylic acid; Mycobacterium tuberculosis [Gonzalez-Bello 2016]
- (4R,7S,8aS)-4-[3-(morpholin-4-yl)-3-oxopropyl]-7-[[4-(trifluoromethoxy)benzyl]amino]hexahydropyrrolo[1,2-a]pyrazin-1(2H)-one; Mycobacterium tuberculosis [Vianna 2012]
- (4R,7S,8aS)-4-[3-oxo-3-(piperidin-1-yl)propyl]-7-[[4-(trifluoromethoxy)benzyl]amino]hexahydropyrrolo[1,2-a]pyrazin-1(2H)-one; Mycobacterium tuberculosis [Vianna 2012]
- (NH4)2SO4 (5 mM, 29% inhibition); Sorghum bicolor [Bowen 1979]
- 1-(2,4-dinitrophenyl)-5-[[(4-fluorophenyl)acetyl]amino]-N-methyl-1H-pyrazole-3-carboxamide (IC50 of 0.1 mg/ml); Mycobacterium tuberculosis [Rahul Reddy 2020]
- 1-(2,4-dinitrophenyl)-N-methyl-5-([[4-(trifluoromethyl)phenyl]acetyl]amino)-1H-pyrazole-3-carboxamide (IC50 of 0.05 mg/ml); Mycobacterium tuberculosis [Rahul Reddy 2020]
- 1-(2,4-dinitrophenyl)-N-methyl-5-[[(4-methylphenyl)acetyl]amino]-1H-pyrazole-3-carboxamide (IC50 of 0.05 mg/ml); Mycobacterium tuberculosis [Rahul Reddy 2020]
- 1-(2,4-dinitrophenyl)-N-methyl-5-[[(4-nitrophenyl)acetyl]amino]-1H-pyrazole-3-carboxamide (IC50 of more than 0.1 mg/ml); Mycobacterium tuberculosis [Rahul Reddy 2020]
- 1-(4-chloro-2,5-dimethoxyphenyl)-1H-tetrazole-5-thiol (inhibitor identified by structure-based virtual screening, docking simulations); Mycobacterium tuberculosis [Segura-Cabrera 2008]
- 1-(5-methoxy-1H-pyrazol-3-yl)-3-[2-[(methylsulfonyl)methyl]benzyl]urea; Mycobacterium tuberculosis [Rahul Reddy 2020]
- 1-[(3-ethyl-2,6-dimethylquinolin-4-yl)sulfanyl]methanediamine (inhibitor identified by structure-based virtual screening, docking simulations); Mycobacterium tuberculosis [Segura-Cabrera 2008]
- 1-[(3S,5S)-5-[3-(1,3-benzodioxol-5-yl)-1,2,4-oxadiazol-5-yl]-1-methylpyrrolidin-3-yl]-3-propan-2-ylurea; Mycobacterium tuberculosis [Vianna 2012]
- 1-[1-(2-hydroxyethyl)-1H-pyrazol-3-yl]-3-[2-[2-(methylsulfanyl)ethyl]phenyl]urea; Mycobacterium tuberculosis [Rahul Reddy 2020]
- 2-(3-[[(3-cyanobenzyl)carbamoyl]amino]-1H-pyrazol-1-yl)-N-methylacetamide; Mycobacterium tuberculosis [Rahul Reddy 2020]
- 2-(3-methyl-5-sulfanyl-4H-1,2,4-triazol-4-yl)-1-(1,2,3,4-tetrahydro-9H-carbazol-9-yl)ethanone; Mycobacterium tuberculosis [Vianna 2012]
- 2-(3-methyl-5-sulfanyl-4H-1,2,4-triazol-4-yl)-1-(1,2,3,4-tetrahydro-9H-carbazol-9-yl)ethanone (inhibitor identified by structure-based virtual screening, docking simulations); Mycobacterium tuberculosis [Segura-Cabrera 2008]
- 2-([[3-([(3R,4S)-4-[2-(4-methylpiperazin-1-yl)-2-oxoethyl]piperidin-3-yl]methyl)-1,2-oxazol-5-yl]methyl]carbamoyl)benzoic acid; Mycobacterium tuberculosis [Vianna 2012]
- 2-[(2Z)-2-(4-nitrobenzylidene)hydrazinyl]-1,3-benzothiazole; Mycobacterium tuberculosis [Rahul Reddy 2020]
- 2-[(4-aminophenyl)amino]-3-(piperidin-1-yl)naphthalene-1,4-dione (non-competitive inhibition towards shikimate and competitive inhibition towards ATP); Mycobacterium tuberculosis [Rajput 2016]
- 2-[(4-chlorophenyl)amino]-N-(5-oxo-4,5-dihydro-1H-pyrazol-3-yl)acetamide; Mycobacterium tuberculosis [Rahul Reddy 2020]
- 2-[(6-methyl-4-oxo-3-phenyl-3,4,5,6,7,8-hexahydro[1]benzothieno[2,3-d]pyrimidin-2-yl)sulfanyl]acetamide (inhibitor identified by structure-based virtual screening, docking simulations); Mycobacterium tuberculosis [Segura-Cabrera 2008]
- 3,5-dichloro-N-[6-(5-hydroxy-3-methyl-1H-pyrazol-1-yl)pyridin-3-yl]benzenesulfonamide; Mycobacterium tuberculosis [Gonzalez-Bello 2016]
- 3-[(5Z)-5-(1,3-benzodioxol-5-ylmethylidene)-4-oxo-2-thioxo-1,3-thiazolidin-3-yl]-N-(2-hydroxy-4-nitrophenyl)propanamide; Shigella sonnei [Ahmad 2018]

References:
[Bode 1981] Bode, R.; Birnbaum, D. Aggregation und Trennbarkeit der Enzyme des Shikimat-Pathway bei Hefen (1981), Z. Allg. Mikrobiol., 21, 417-422.
[Lumsden 1977] Lumsden, J.; Coggins, J.R. The subunit structure of the arom multienzyme complex of Neurospora crassa. A possible pentafunctional polypeptide chain (1977), Biochem. J., 161, 599-607.
[Oliveira 2001] Oliveira, J.S.; Pinto, C.A.; Basso, L.A.; Santos, D.S. Cloning and Overexpression in Soluble Form of Functional Shikimate Kinase and 5-Enolpyruvylshikimate 3-Phosphate Synthase Enzymes from Mycobacterium tuberculosis (2001), Protein Expr. Purif., 22, 430-435.
[Morell 1968] Morell, H.; Sprinson, D.B. Shikimate kinase isoenzymes in Salmonella typhimurium (1968), J. Biol. Chem., 243, 676-682.
[Koshiba 1979] Koshiba, T. Alicyclic acid metabolism in plants. 12. Partial purification and some properties of shikimate kinase from Phaseolus mungo seedlings (1979), Plant Cell Physiol., 20, 803-809.
[de Feyter 1987] de Feyter, R. Shikimate kinases from Escherichia coli K12 (1987), Methods Enzymol., 142, 355-361.
[Bode 1983] Bode, R.; Kunze, G. Purification and isolation of the arom aggregates of Schizosaccharomyces pombe (1983), Z. Allg. Mikrobiol., 23, 289-296.
[Cerasoli 2003] Cerasoli, E.; Kelly, S.M.; Coggins, J.R.; Lapthorn, A.J.; Clarke, D.T.; Price, N.C. Effects of salts on the function and conformational stability of shikimate kinase (2003), Biochim. Biophys. Acta, 1648, 43-54.
[Kempner 1982] Kempner, E.S.; Cole, K.W.; Gaertner, F.H. The functional unit of the arom conjugate in Neurospora (1982), J. Biol. Chem., 257, 8919-8921.
[Bowen 1979] Bowen, J.R.; Kosuge, T. In vivo activity, purification, and characterization of shikimate kinase from Sorghum (1979), Plant Physiol., 64, 382-386.
[DeFeyter 1986] DeFeyter, R.C.; Pittard, J. Purification and properties of shikimate kinase II from Escherichia coli K-12 (1986), J. Bacteriol., 165, 331-333.
[Schmidt 1990] Schmidt, C.L.; Daneel, H.J.; Schultz, G.; Buchanan, B.B. Shikimate kinase from spinach chloroplasts. Purification, characterization and regulatory function in aromatic amino acid biosynthesis (1990), Plant Physiol., 93, 758-766.
[Duncan 1987] Duncan, K.; Edwards, R.M.; Coggins, J.R. The pentafunctional arom enzyme of Saccharomyces cerevisiae is a mosaic of monofunctional domains (1987), Biochem. J., 246, 375-386.
[Lobner-Olesen 1992] Lobner-Olesen, A.; Marinus, M.G. Identification of the gene (aroK) encoding shikimic acid kinase I of Escherichia coli (1992), J. Bacteriol., 174, 525-529.
[Romanowski 2002] Romanowski, M.J.; Burley, S.K. Crystal structure of the Escherichia coli shikimate kinase I (AroK) that confers sensitivity to mecillinam (2002), Proteins Struct. Funct. Genet., 47, 558-562.
[Gu 2002] Gu, Y.; Reshetnikova, L.; Li, Y.; Wu, Y.; Yan, H.; Singh, S.; Ji, X. Crystal structure of shikimate kinase from Mycobacterium tuberculosis reveals the dynamic role of the LID domain in catalysis (2002), J. Mol. Biol., 319, 779-789.
[Krell 1997] Krell, T.; Coyle, J.E.; Horsburgh, M.J.; Coggins, J.R.; Lapthorn, A.J. Crystallization and preliminary X-ray crystallographic analysis of shikimate kinase from Erwinia chrysanthemi (1997), Acta Crystallogr. Sect. D, 53, 612-614.
[Krell 1998] Krell, T.; Coggins, J.R.; Lapthorn, A.J. The three-dimensional structure of shikimate kinase (1998), J. Mol. Biol., 278, 983-997.
[Daugherty 2001] Daugherty, M.; Vonstein, V.; Overbeek, R.; Osterman, A. Archaeal shikimate kinase, a new member of the GHMP-kinase family (2001), J. Bacteriol., 183, 292-300.
[Cerasoli 2002] Cerasoli, E.; Kelly, S.M.; Coggins, J.R.; Boam, D.J.; Clarke, D.T.; Price, N.C. The refolding of type II shikimate kinase from Erwinia chrysanthemi after denaturation in urea (2002), Eur. J. Biochem., 269, 2124-2132.
[Whipp 1995] Whipp, M.J.; Pittard, A.J. A reassessment of the relationship between aroK- and aroL-encoded shikimate kinase enzymes of Escherichia coli (1995), J. Bacteriol., 177, 1627-1629.
[Krell 2001] Krell, T.; Maclean, J.; Boam, D.J.; Cooper, A.; Resmini, M.; Brocklehurst, K.; Kelly, S.M.; Price, N.C.; Lapthorn, A.J.; Coggins, J.R. Biochemical and X-ray crystallographic studies on shikimate kinase: the important structural role of the P-loop lysine (2001), Protein Sci., 10, 1137-1149.
[Idziak 1997] Idziak, C.; Price, N.C.; Kelly, S.M.; Krell, T.; Boam, D.J.; Lapthorn, A.J.; Coggins, J.R. The interaction of shikimate kinase from Erwinia chrysanthemi with substrates (1997), Biochem. Soc. Trans., 25, S627.
[Pereira 2004a] Pereira, J.H.; de Oliveira, J.S.; Canduri, F.; Dias, M.V.; Palma, M.S.; Basso, L.A.; Santos, D.S.; de Azevedo, W.F., Jr. Structure of shikimate kinase from Mycobacterium tuberculosis reveals the binding of shikimic acid (2004), Acta Crystallogr. Sect. D, 60, 2310-2319.
[Pereira 2004b] Pereira, J.H.; de Oliveira, J.S.; Canduri, F.; Dias, M.V.; Palma, M.S.; Basso, L.A.; de Azevedo, W.F., Jr.; Santos, D.S. Interaction of shikimic acid with shikimate kinase (2004), Biochem. Biophys. Res. Commun., 325, 10-17.
[Dhaliwal 2004] Dhaliwal, B.; Nichols, C.E.; Ren, J.; Lockyer, M.; Charles, I.; Hawkins, A.R.; Stammers, D.K. Crystallographic studies of shikimate binding and induced conformational changes in Mycobacterium tuberculosis shikimate kinase (2004), FEBS Lett., 574, 49-54.
[Cheng 2005] Cheng, W.C.; Chang, Y.N.; Wang, W.C. Structural basis for shikimate-binding specificity of Helicobacter pylori shikimate kinase (2005), J. Bacteriol., 187, 8156-8163.
[Kasai 2005] Kasai, K.; Kanno, T.; Akita, M.; Ikejiri-Kanno, Y.; Wakasa, K.; Tozawa, Y. Identification of three shikimate kinase genes in rice: characterization of their differential expression during panicle development and of the enzymatic activities of the encoded proteins (2005), Planta, 222, 438-447.
[Dias 2007] Dias, M.V.; Faim, L.M.; Vasconcelos, I.B.; Simoes de Oliveira, J.; Basso, L.A.; Santos, D.S.; Filgueira de Azevedo, W.J. Effects of the magnesium and chloride ions and shikimate on the structure of shikimate kinase from Mycobacterium tuberculosis (2007), Acta Crystallogr. Sect. F, F63, 1-6.
[Gan 2006] Gan, J.; Gu, Y.; Li, Y.; Yan, H.; Ji, X. Crystal structure of Mycobacterium tuberculosis shikimate kinase in complex with shikimic acid and an ATP analogue (2006), Biochemistry, 45, 8539-8545.
[Han 2007] Han, C.; Zhang, J.; Chen, L.; Chen, K.; Shen, X.; Jiang, H. Discovery of Helicobacter pylori shikimate kinase inhibitors: bioassay and molecular modeling (2007), Bioorg. Med. Chem., 15, 656-662.
[Pereira 2007] Pereira, J.H.; Vasconcelos, I.B.; Oliveira, J.S.; Caceres, R.A.; de Azevedo, W.F.; Basso, L.A.; Santos, D.S. Shikimate kinase: a potential target for development of novel antitubercular agents (2007), Curr. Drug Targets, 8, 459-468.
[Pauli 2008] Pauli, I.; Caceres, R.A.; de Azevedo, W.F. Molecular modeling and dynamics studies of shikimate kinase from Bacillus anthracis (2008), Bioorg. Med. Chem., 16, 8098-8108.
[Segura-Cabrera 2008] Segura-Cabrera, A.; Rodriguez-Perez, M.A. Structure-based prediction of Mycobacterium tuberculosis shikimate kinase inhibitors by high-throughput virtual screening (2008), Bioorg. Med. Chem. Lett., 18, 3152-3157.
[Fucile 2008] Fucile, G.; Falconer, S.; Christendat, D. Evolutionary diversification of plant shikimate kinase gene duplicates (2008), PLoS Genet., 4, e1000292.
[Chen 2012] Chen, K.; Dou, J.; Tang, S.; Yang, Y.; Wang, H.; Fang, H.; Zhou, C. Deletion of the aroK gene is essential for high shikimic acid accumulation through the shikimate pathway in E. coli (2012), Biores. Technol., 119, 141-147.
[Kenyon 2012] Kenyon, C.P.; Roth, R.L. The role of the C8 proton of ATP in the catalysis of shikimate kinase and adenylate kinase (2012), BMC Biochem., 13, 15.
[Kumar 2010] Kumar, M.; Verma, S.; Sharma, S.; Srinivasan, A.; Singh, T.P.; Kaur, P. Structure-based in silico design of a high-affinity dipeptide inhibitor for novel protein drug target shikimate kinase of Mycobacterium tuberculosis (2010), Chem. Biol. Drug Des., 76, 277-284.
[Saidemberg 2011] Saidemberg, D.M.; Passarelli, A.W.; Rodrigues, A.V.; Basso, L.A.; Santos, D.S.; Palma, M.S. Shikimate kinase (EC 2.7.1.71) from Mycobacterium tuberculosis: kinetics and structural dynamics of a potential molecular target for drug development (2011), Curr. Med. Chem., 18, 1299-1310.
[Arora 2010] Arora, N.; Banerjee, A.K.; Murty, U.S. In silico characterization of shikimate kinase of Shigella flexneri: a potential drug target (2010), Interdiscip. Sci., 2, 280-290.
[Vianna 2012] Vianna, C.P.; de Azevedo, W.F. Identification of new potential Mycobacterium tuberculosis shikimate kinase inhibitors through molecular docking simulations (2012), J. Mol. Model., 18, 755-764.
[Cheng 2012] Cheng, W.C.; Chen, Y.F.; Wang, H.J.; Hsu, K.C.; Lin, S.C.; Chen, T.J.; Yang, J.M.; Wang, W.C. Structures of Helicobacter pylori shikimate kinase reveal a selective inhibitor-induced-fit mechanism (2012), PLoS ONE, 7, e33481.
[Fucile 2011] Fucile, G.; Garcia, C.; Carlsson, J.; Sunnerhagen, M.; Christendat, D. Structural and biochemical investigation of two Arabidopsis shikimate kinases: the heat-inducible isoform is thermostable (2011), Protein Sci., 20, 1125-1136.
[Sutton 2015] Sutton, K.A.; Breen, J.; MacDonald, U.; Beanan, J.M.; Olson, R.; Russo, T.A.; Schultz, L.W.; Umland, T.C. Structure of shikimate kinase, an in vivo essential metabolic enzyme in the nosocomial pathogen Acinetobacter baumannii, in complex with shikimate (2015), Acta Crystallogr. Sect. D, 71, 1736-1744.
[Liu 2015] Liu, Z.; Zhu, Q.; Li, Y.; Yu, J.; Wang, W.; Tan, R.; Zhou, J.; Liao, H. Isolation and in silico characterization of a shikimate kinase from Cassia obtusifolia (2015), Acta Physiol. Plant., 37, 85.
[Simithy 2015] Simithy, J.; Gill, G.; Wang, Y.; Goodwin, D.C.; Calderon, A.I. Development of an ESI-LC-MS-based assay for kinetic evaluation of Mycobacterium tuberculosis shikimate kinase activity and inhibition (2015), Anal. Chem., 87, 2129-2136.
[Rajput 2016] Rajput, V.S.; Mehra, R.; Kumar, S.; Nargotra, A.; Singh, P.P.; Khan, I.A. Screening of antitubercular compound library identifies novel shikimate kinase inhibitors of Mycobacterium tuberculosis (2016), Appl. Microbiol. Biotechnol., 100, 5415-5426.
[Prado 2016a] Prado, V.; Lence, E.; Vallejo, J.A.; Beceiro, A.; Thompson, P.; Hawkins, A.R.; Gonzalez-Bello, C. Study of the phosphoryl-transfer mechanism of shikimate kinase by NMR spectroscopy (2016), Chemistry, 22, 2758-2768.
[Blanco 2013] Blanco, B.; Prado, V.; Lence, E.; Otero, J.M.; Garcia-Doval, C.; van Raaij, M.J.; Llamas-Saiz, A.L.; Lamb, H.; Hawkins, A.R.; Gonzalez-Bello, C. Mycobacterium tuberculosis shikimate kinase inhibitors: design and simulation studies of the catalytic turnover (2013), J. Am. Chem. Soc., 135, 12366-12376.
[Prado 2016b] Prado, V.; Lence, E.; Maneiro, M.; Vazquez-Ucha, J.C.; Beceiro, A.; Thompson, P.; Hawkins, A.R.; Gonzalez-Bello, C. Targeting the motion of shikimate kinase: development of competitive inhibitors that stabilize an inactive open conformation of the enzyme (2016), J. Med. Chem., 59, 5471-5487.
[Hsu 2013] Hsu, K.C.; Cheng, W.C.; Chen, Y.F.; Wang, W.C.; Yang, J.M. Pathway-based screening strategy for multitarget inhibitors of diverse proteins in metabolic pathways (2013), PLoS Comput. Biol., 9, e1003127.
[Rosado 2013] Rosado, L.A.; Vasconcelos, I.B.; Palma, M.S.; Frappier, V.; Najmanovich, R.J.; Santos, D.S.; Basso, L.A. The mode of action of recombinant Mycobacterium tuberculosis shikimate kinase: kinetics and thermodynamics analyses (2013), PLoS ONE, 8, e61918.
[Liu 2014] Liu, X.; Lin, J.; Hu, H.; Zhou, B.; Zhu, B. Metabolic engineering of Escherichia coli to enhance shikimic acid production from sorbitol (2014), World J. Microbiol. Biotechnol., 30, 2543-2550.
[Simithy 2018] Simithy, J.; Fuanta, N.R.; Alturki, M.; Hobrath, J.V.; Wahba, A.E.; Pina, I.; Rath, J.; Hamann, M.T.; DeRuiter, J.; Goodwin, D.C.; Calderon, A.I. Slow-binding inhibition of Mycobacterium tuberculosis shikimate kinase by manzamine alkaloids (2018), Biochemistry, 57, 4923-4933 .
[Rahul Reddy 2020] Rahul Reddy, M.B.; Krishnasamy, S.K.; Kathiravan, M.K. Identification of novel scaffold using ligand and structure based approach targeting shikimate kinase (2020), Bioorg. Chem., 102, 104083 .
[Prado 2016c] Prado, V.; Lence, E.; Thompson, P.; Hawkins, A.R.; Gonzalez-Bello, C. Freezing the dynamic gap for selectivity motion-based design of inhibitors of the shikimate kinase enzyme (2016), Chemistry, 22, 17988-18000 .
[Yao 2017] Yao, J.; Wang, X.; Luo, H.; Gu, P. Understanding the catalytic mechanism and the nature of the transition state of an attractive drug-target enzyme (shikimate kinase) by quantum mechanical/molecular mechanical (QM/MM) studies (2017), Chemistry, 23, 16380-16387 .
[Gonzalez-Bello 2016] Gonzalez-Bello, C. Inhibition of shikimate kinase and type II dehydroquinase for antibiotic discovery Structure-based design and simulation studies (2016), Curr. Top. Med. Chem., 16, 960-977 .
[Xu 2018] Xu, H.; Zhang, L.; Li, R.; Wang, X.; Liu, S.; Liu, X.; Jing, Y.; Xiao, J. SKL1 is essential for chloroplast development in Arabidopsis (2018), Front. Plant Sci., 9, 179 .
[Ahmad 2018] Ahmad, S.; Baseer, S.; Navid, A.; Ahmad, F.; Azam, S. An integrated computational hierarchy for identification of potent inhibitors against shikimate kinase enzyme from Shigella sonnei, a major cause of global dysentery (2018), Gene Rep., 11, 283-293 .
[Nugroho 2016] Nugroho, W.S.; Kim, D.W.; Han, J.C.; Hur, Y.B.; Nam, S.W.; Kim, H.J. Cloning, expression, and characterization of a cold-adapted shikimate kinase from the psychrophilic bacterium Colwellia psychrerythraea 34H (2016), J. Microbiol. Biotechnol., 26, 2087-2097 .
[Favela-Candia 2019] Favela-Candia, A.; Tellez-Valencia, A.; Campos-Almazan, M.; Sierra-Campos, E.; Valdez-Solana, M.; Oria-Hernandez, J.; Castillo-Villanueva, A.; Najera, H.; Avitia-Dominguez, C. Biochemical, kinetic, and computational structural characterization of shikimate kinase from methicillin-resistant Staphylococcus aureus (2019), Mol. Biotechnol., 61, 274-285 .
[Pernas 2019] Pernas, M.; Blanco, B.; Lence, E.; Thompson, P.; Hawkins, A.; González-Bello, C. Synthesis of rigidified shikimic acid derivatives by ring-closing metathesis to imprint inhibitor efficacy against shikimate kinase enzyme (2019), Org. Chem. Front., 6, 2514-2528 .